Organism: Salmonella agona (strain SL483)

Sub-pathway: 2-dehydro-3-deoxy-D-gluconate from pectin
Step 4 of 5: 4-deoxy-L-threo-5-hexosulose-uronate ketol-isomerase, gene kduI (SeAg_B3169), UniProt B5F4W4, EC 5.3.1.17
  5-dehydro-4-deoxy-D-glucuronate = 3-deoxy-D-glycero-2,5-hexodiulosonate [RHEA:23896]
  Cofactors: Zn(2+)
  Function: Catalyzes the isomerization of 5-dehydro-4-deoxy-D-glucuronate to 3-deoxy-D-glycero-2,5-hexodiulosonate.
  Evidence for the pathway: by sequence model

Pathway: pectin degradation (glycan metabolism) in Salmonella agona (strain SL483).
